BCL2L1: innate immunity interactions
Curated in InnateDB. Organism: Homo sapiens.

BAD interacts with BCL2L1 (physical association). coimmunoprecipitation, myeloblast, promyelocytic leukemia cell line, PMID 18628207; anti bait coimmunoprecipitation, PMID 19427857; affinity chromatography technology, PMID 11494146; affinity chromatography technology, PMID 15705582; affinity chromatography technology, PMID 9824152; affinity chromatography technology, PMID 15694340; affinity chromatography technology, PMID 12115603; affinity chromatography technology, PMID 7834748; coimmunoprecipitation, PMID 11583631; coimmunoprecipitation, PMID 9305851; affinity chromatography technology, PMID 18628207; proximity ligation assay, PMID 25241761; two hybrid, PMID 25416956
BCL2L1 interacts with ATG5 (physical association). anti bait coimmunoprecipitation, T cell, T-lymphocyte cell line, PMID 16998475
BCL2L1 interacts with BAX (physical association). coimmunoprecipitation, neutrophil, blood, PMID 14766748; affinity chromatography technology, PMID 9824152; affinity chromatography technology, PMID 12853473; affinity chromatography technology, PMID 21852238; affinity chromatography technology, PMID 22072718; anti tag coimmunoprecipitation, melanoma cell line, PMID 22705850; proximity ligation assay, PMID 25241761; affinity chromatography technology, PMID 9027312; anti tag coimmunoprecipitation, PMID 24814347
BCL2L1 interacts with BECN1 (physical association). anti tag coimmunoprecipitation, PMID 19180116; coimmunoprecipitation, myeloblast, promyelocytic leukemia cell line, PMID 18628207; pull down, epithelial cell, embryonic kidney cell line, PMID 17659302; isothermal titration calorimetry, PMID 18641390; pull down, fibroblast, kidney, PMID 18641390; coimmunoprecipitation, epithelial cell, osteosarcoma cell line, PMID 19049976; anti tag coimmunoprecipitation, epithelial cell, cervical cancer cell line, PMID 19713971; affinity chromatography technology, PMID 18628207; affinity chromatography technology, PMID 22219388; affinity chromatography technology, PMID 18641390; affinity chromatography technology, PMID 19049976; affinity chromatography technology, PMID 19180116
BCL2L1 interacts with Cdkn2a (physical association). coimmunoprecipitation, epithelial cell, osteosarcoma cell line, PMID 19049976; pull down, PMID 19049976
BCL2L1 interacts with VDAC2 (physical association). anti tag coimmunoprecipitation, epithelial cell, melanoma cell line, PMID 22705850
BECN1 physically interacts with BCL2L1 (physical interaction). pull down, PMID 17659302; fluorescence polarization spectroscopy, PMID 17659302; nuclear magnetic resonance, PMID 17659302; two hybrid, PMID 9765397; pull down, PMID 18641390
Complex of 3 interactors (physical association). anti tag coimmunoprecipitation, epithelial cell, melanoma cell line, PMID 22705850
Complex of 3 interactors (physical association). anti tag coimmunoprecipitation, melanoma cell line, PMID 22705850
EP300 interacts with BCL2L1 (physical association; BCL2L1 dna). chromatin immunoprecipitation assays, T cell, T-lymphocyte cell line, PMID 15286281
Phosphorylation of BCL2L1 by MAPK8 (phosphorylation reaction; MAPK8 as enzyme, BCL2L1 as enzyme target). in-gel kinase assay, PMID 15733859; experimental interaction detection, PMID 15733859